Ligand: triazolam
Type: synthetic organic, approved drug

Targets:
1. GABAA receptor α1 subunit [GABRA1] (allosteric modulator, positive; pKi 9.1; human; PMID 10633039)
2. GABAA receptor α1 subunit [GABRA1] (allosteric modulator, positive; pKd 9.0; human; PMID 18537233)
3. GABAA receptor α2 subunit [GABRA2] (allosteric modulator, positive; pKi 9.2; human; PMID 10633039)
4. GABAA receptor α3 subunit [GABRA3] (allosteric modulator, positive; pKi 8.8; human; PMID 10633039)
5. GABAA receptor α5 subunit [GABRA5] (allosteric modulator, positive; pKi 8.8; human; PMID 10633039)
6. GABAA receptor α5 subunit [GABRA5] (allosteric modulator, positive; pKd 8.4; human; PMID 18537233)